Maternal Plasma Metabolic Profile Demarcates a Role for Neuroinflammation in Non-Typical Development of Children
Maternal Plasma Metabolic Profile Demarcates a Role for Neuroinflammation in Non-Typical Development of Children. Rebecca J. Schmidt, et al. Metabolites. 2021 Aug;11(8):545. PMC8400060, F1

Overview of metabolites identified as relevant to decrease the Non-TD risk in the context of the biosynthesis of fatty acids and eicosanoids. (A). Pathway enrichment analysis performed with significant metabolites from . Analysis was performed by utilizing the KEGG database. (B). Metabolites in grey were not identified in this study; those in blue boxes were identified and the blue shade represents the value of the OR from . Abbreviations: ALA, alpha-linolenic acid; LA, linoleic acid; EPA, eicosapentaenoic acid; DPA, docosapentaenoic acid; DHA, docosahexaenoic acid; AA, arachidonic acid; DHGLA, dihomo-gamma-linolenic acid; MUFAs, monounsaturated fatty acids; PUFAS, polyunsaturated fatty acids; SFAs, saturated fatty acids; E, elongase; desaturases are indicated as delta followed by the bond affected; OX, peroxisomal beta-oxidation. Eicosanoids with anti-inflammatory properties (resolvins, protectins) are indicated with thin green arrows, whereas pro-inflammatory (prostanglandins of the series 2 and LTB4) are indicated with thick red arrows. (C). Metabolite–disease analysis was performed in MetaboAnalyst.
